A lipid-related gene of Macaca mulatta (LIPID MAPS Proteome Database).

KEGG pathways: Steroid hormone biosynthesis
GO function: sulfuric ester hydrolase activity (IEA)
Domains: Alkaline phosphatase-like, alpha/beta/alpha; Alkaline-phosphatase-like, core domain; Sulfatase; Sulfatase, conserved site

Together, these records describe STS, steroid sulfatase (microsomal), isozyme S (Macaca mulatta).